Metabolic pathway of 5-HMF and FDCA in R
Metabolic Engineering of Raoultella ornithinolytica BF60 for Production of 2,5-Furandicarboxylic Acid from 5-Hydroxymethylfurfural. Gazi Sakir Hossain, et al. Appl Environ Microbiol. 2017 Jan 1;83(1):e02312-16. PMC5165124, F1

Metabolic pathway of 5-HMF and FDCA in R. ornithinolytica BF60. CoA, coenzyme A.

Candidate Homo sapiens genes, from OCR of the figure and alias matching: ABCD2, ALDH1A1
